Organism: Homo sapiens
Source: scConnect, family

Members (3):
ATP2A1, ATP2A2, ATP2A3

Category: P2A P-type ATPases: Ca2+-ATPases